# CD16+ NK cells
Organism: Homo sapiens
Source: CellTypist, cell subtype

Members (11):
1. FCER1G, FCGR3A, GNLY, GZMB, IGFBP7, MYOM2, NKG7, PTGDS, SH2D1B, SPON2, TYROBP